MNXR183263: reaction in the MetaNetX namespace

Reaction: GDP + (Man)4(Ser/Thr)1 = GDP-alpha-D-mannose + (Man)3(Ser/Thr)1
Not balanced or not checked.
Compounds:
- GDP (MNXM1103285; chebi:58189), C10H12N5O11P2, charge -3, SMILES NC1=NC2=C(N=CN2[C@@H]2O[C@H](COP(=O)([O-])OP(=O)([O-])[O-])[C@@H](O)[C@H]2O)C(=O)N1
- (Man)4(Ser/Thr)1 (MNXM174102; seedM:cpd21707)
- GDP-alpha-D-mannose (MNXM1104188; chebi:57527), C16H23N5O16P2, charge -2, SMILES NC1=NC2=C(N=CN2[C@@H]2O[C@H](COP(=O)([O-])OP(=O)([O-])O[C@H]3O[C@H](CO)[C@@H](O)[C@H](O)[C@@H]3O)[C@@H](O)[C@H]2O)C(=O)N1
- (Man)3(Ser/Thr)1 (MNXM174100; seedM:cpd21706)

The same reaction in each source database:
- ModelSEED rxn39943: GDP-mannose + (Man)3(Ser/Thr)1 = GDP + (Man)4(Ser/Thr)1
